Reaction catalysed:
- [amino-group carrier protein]-C-terminal-gamma-(L-glutamyl-5-semialdehyde)-L-glutamate + phosphate + NADP(+) = [amino-group carrier protein]-C-terminal-gamma-(5-phospho-L-glutamyl)-L-glutamate + NADPH + H(+)
Rhea reactions: [amino-group carrier protein]-C-terminal-gamma-(L-glutamyl-5-semialdehyde)-L-glutamate + phosphate + NADP(+) = [amino-group carrier protein]-C-terminal-gamma-(5-phospho-L-glutamyl)-L-glutamate + NADPH + H(+) (RHEA:52668)
Pathways recorded on its proteins:
- Amino-acid biosynthesis; L-lysine biosynthesis via AAA pathway; L-lysine from L-alpha-aminoadipate (Thermus route) (20)
- Amino-acid biosynthesis; L-arginine biosynthesis (20)

Swiss-Prot proteins (20 in 20 organisms):
- Aeropyrum pernix (strain ATCC 700893 / DSM 11879 / JCM 9820 / NBRC 100138 / K1): lysY (Q9YBY8)
- Caldivirga maquilingensis (strain ATCC 700844 / DSM 13496 / JCM 10307 / IC-167): lysY (A8M8Q9)
- Cenarchaeum symbiosum (strain A): lysY (A0RWW0)
- Haloarcula marismortui (strain ATCC 43049 / DSM 3752 / JCM 8966 / VKM B-1809) (Halobacterium marismortui): lysY (Q5UZ50)
- Haloquadratum walsbyi (strain DSM 16790 / HBSQ001): lysY (Q18E32)
- Ignicoccus hospitalis (strain KIN4/I / DSM 18386 / JCM 14125): lysY (A8AAF8)
- Natronomonas pharaonis (strain ATCC 35678 / DSM 2160 / CIP 103997 / JCM 8858 / NBRC 14720 / NCIMB 2260 / Gabara) (Halobacterium pharaonis): lysY (Q3IMD8)
- Nitrosopumilus maritimus (strain SCM1): lysY (A9A1K6)
- Picrophilus torridus (strain ATCC 700027 / DSM 9790 / JCM 10055 / NBRC 100828 / KAW 2/3): lysY (Q6KYZ5)
- Pyrobaculum aerophilum (strain ATCC 51768 / DSM 7523 / JCM 9630 / CIP 104966 / NBRC 100827 / IM2): lysY (Q8ZUA0)
- Pyrobaculum calidifontis (strain DSM 21063 / JCM 11548 / VA1): lysY (A3MT41)
- Pyrobaculum islandicum (strain DSM 4184 / JCM 9189 / GEO3): lysY (A1RR73)
- Pyrobaculum neutrophilum (strain DSM 2338 / JCM 9278 / NBRC 100436 / V24Sta) (Thermoproteus neutrophilus): lysY (B1YB54)
- Pyrococcus abyssi (strain GE5 / Orsay): lysY (Q9V1I6)
- Pyrococcus furiosus (strain ATCC 43587 / DSM 3638 / JCM 8422 / Vc1): lysY (Q8U0B6)
- Pyrococcus horikoshii (strain ATCC 700860 / DSM 12428 / JCM 9974 / NBRC 100139 / OT-3): lysY (O59397)
- Saccharolobus solfataricus (strain ATCC 35092 / DSM 1617 / JCM 11322 / P2) (Sulfolobus solfataricus): lysY (Q980X1)
- Sulfolobus acidocaldarius (strain ATCC 33909 / DSM 639 / JCM 8929 / NBRC 15157 / NCIMB 11770): lysY (Q4JAQ3)
- Sulfurisphaera tokodaii (strain DSM 16993 / JCM 10545 / NBRC 100140 / 7) (Sulfolobus tokodaii): lysY (Q976J5)
- Thermococcus kodakarensis (strain ATCC BAA-918 / JCM 12380 / KOD1) (Pyrococcus kodakaraensis (strain KOD1)): lysY (Q5JFW1)

This is EC 1.2.1.106, [amino-group carrier protein]-5-phospho-L-glutamate reductase.
Class: Oxidoreductases (EC 1.-.-.-) > Acting on the aldehyde or oxo group of donors (EC 1.2.-.-) > With NAD(+) or NADP(+) as acceptor (EC 1.2.1.-)
Comments:
- The enzyme participates in an L-arginine biosynthesis pathway in certain species of archaea and bacteria.
- In some organisms the enzyme is bifunctional and also catalyzes the activity of EC 1.2.1.103.
